EBF2: pathway-derived functional interactions
Reactome functional interaction network. Organism: Homo sapiens.

EBF2 acts on and is inhibited (-) by [activation, inhibition, same complex, shared input] CHD3, CHD4, HDAC1, HDAC2, MBD3, MTA1, MTA2, MTA3, RBBP4, RBBP7, ZNF423.
EBF2 inhibits (-) [inhibition, same complex, same reaction, shared input] PPARG, PPARGC1A, RXRA.
EBF2 is acted on by [expression control] CTBP2, TCF12.
EBF2 is functionally linked, without direction, to [same complex, same reaction, shared input] HNRNPU.
EBF2 is inhibited by (-) [inhibition] SMAD1, SMAD4.